# magnesium-activated aldehyde dehydrogenase, cytosolic (ALDEHYDE DEHYDROGENASE, ALD6, UniProt P54115)

Organism: Saccharomyces cerevisiae S288C
EC: 1.2.1.4

## Function
Cytosolic aldehyde dehydrogenase which utilizes NADP+ as the preferred coenzyme. Performs the conversion of acetaldehyde to acetate.

## Reactions catalysed
Acetaldehyde + NAD + Coenzyme A => NADH + Hydrogen Ion + Acetyl-CoA